Organism: Homo sapiens
Source: DisGeNet, disease

Members (3):
GP1BA, GP1BB, GP9

Category: Deficiency of Platelet Glycoprotein 1b